A KEGG ortholog group

[Functional classification]
* KEGG Orthology (KO) > Not Included in Pathway or Brite > Unclassified: signaling and cellular processes > Structural proteins

Name of this ortholog: HlyD family secretion protein
KEGG ortholog K02005
Symbol: ABC.CD.TX

[Genes in model organisms]
* Pseudomonas aeruginosa PAO1: PA4591
* Synechocystis sp. PCC 6803: slr1207

[Cross-references]
* COG: COG0845
